ESRRB
Organism: Homo sapiens
Identifier: O95718
Protein name: Steroid hormone receptor ERR2

Regulation collected from pathway and interaction resources:
- NR0B1 (Nuclear receptor subfamily 0 group B member 1) activates ESRRB [SignaLink3; PMID 12482977, 23331499]
- NR0B2 (Nuclear receptor subfamily 0 group B member 2) activates ESRRB [SignaLink3; PMID 11705994, 23331499]
- NANOG (Homeobox protein NANOG) induces transcription of ESRRB [ExTRI, GEREDB, NTNU.Curated; PMID 18662995]
- PRDM4 (PR domain zinc finger protein 4) induces transcription of ESRRB [GOA; PMID 23918801]
- TCF3 (Transcription factor E2-alpha) represses transcription of ESRRB [GEREDB, KEGG; PMID 18483421]
- Small molecules without a cited paper, each acts on ESRRB: 448537 [CancerDrugsDB]
- Binding partners, no direction known: ESRRG [HINT, HuRI; PMID 33961781]; NCOA2 [HINT, HPRD; PMID 10598588, 32795533]

Intercellular roles and location: intracellular, ion channel, receptor, transporter
SignaLink pathways: Nuclear hormone receptor